MNXR121105: reaction in the MetaNetX namespace

Reaction: a [PqsD protein]-L-cysteine (MNXM1089810) + anthraniloyl-CoA (MNXM1182) = S-anthraniloyl-L-cysteine residue (MNXM162713) + CoA (MNXM727276)
Mass and charge balanced.
Compounds:
- a [PqsD protein]-L-cysteine (MNXM1089810; metacycM:PqsD-L-cysteine), C3H5NOS*2, charge 0, SMILES [*]N[C@@H](CS)C([*])=O
- anthraniloyl-CoA (MNXM1182; chebi:57331), C28H37N8O17P3S, charge -4, SMILES CC(C)(COP(=O)([O-])OP(=O)([O-])OC[C@H]1O[C@@H](N2C=NC3=C2N=CN=C3N)[C@H](O)[C@@H]1OP(=O)([O-])[O-])[C@@H](O)C(=O)NCCC(=O)NCCSC(=O)C1=CC=CC=C1N
- S-anthraniloyl-L-cysteine residue (MNXM162713; chebi:133304), C10H10N2O2S*2, charge 0, SMILES [*]N[C@@H](CSC(=O)C1=CC=CC=C1N)C([*])=O
- CoA (MNXM727276; chebi:57287), C21H32N7O16P3S, charge -4, SMILES CC(C)(COP(=O)([O-])OP(=O)([O-])OC[C@H]1O[C@@H](N2C=NC3=C2N=CN=C3N)[C@H](O)[C@@H]1OP(=O)([O-])[O-])[C@@H](O)C(=O)NCCC(=O)NCCS

The same reaction in each source database:
- MetaCyc RXN-17709: anthraniloyl-CoA + a [PqsD protein]-L-cysteine => a [PqsD protein]-S-anthraniloyl-L-cysteine + coenzyme A
